Curated chemical-gene interactions, Comparative Toxicogenomics Database
Organism: Homo sapiens

The compound results in increased expression of mRNA:
- CXCL8 (PMID 27965148)

The compound results in increased expression of protein:
- KEAP1 (PMID 19033392)

Compound: lilial (MeSH C038018)
